MNXR193427: reaction in the MetaNetX namespace

Reaction: 2-[(3Z)-indol-3-ylidene]acetaldehyde + H2O = (2R)-2-hydroxy-2-(indol-3-yl)acetaldehyde
Mass and charge balanced.

The same reaction in each source database:
- MetaCyc RXN-21803: 2-[(3Z)-indol-3-ylidene]acetaldehyde + H2O => (2R)-2-hydroxy-2-(indol-3-yl)acetaldehyde
